An enzyme

[Reaction]
  ATP + L-tyrosine + tRNATyr = AMP + diphosphate + L-tyrosyl-tRNATyr

[Reactions in KEGG]
  ATP + L-Tyrosine + tRNA(Tyr) <=> AMP + Diphosphate + L-Tyrosyl-tRNA(Tyr) (R02918)

[Substrates]
  ATP; L-tyrosine; tRNA(Tyr)

[Products]
  AMP; diphosphate; L-tyrosyl-tRNA(Tyr)

[Pathways]
  Aminoacyl-tRNA biosynthesis (map00970)

The enzyme described above: tyrosine---tRNA ligase
EC 6.1.1.1
Class: Ligases > Forming carbon-oxygen bonds > Ligases forming aminoacyl-tRNA and related compounds
Systematic name: L-tyrosine:tRNATyr ligase (AMP-forming)

[Orthologs]
  tyrosyl-tRNA synthetase (YARS, tyrS, K01866): human YARS2, YARS1; budding yeast TYS1, MSY1; Arabidopsis AT1G28350, AT2G33840, EMB2768; E. coli tyrS

[History]
  EC 6.1.1.1 created 1961, modified 2002

[References]
  ALLEN EH et al. Incorporation of amino acids into ribonucleic acid. I. The role of activating enzymes. J Biol Chem 235:1061-7 (1960) PMID:13792726
  Cowles JR and Key JL. Demonstration of two tyrosyl-tRNA synthetases of pea roots. Biochim Biophys Acta 281:33-44 (1972) PMID:4563531
  HOLLEY RW et al. Partial purification of the threonine- and tyrosine-activating enzymes from rat liver, and the effect of patassium ions on the activity of the tyrosine enzyme. J Biol Chem 236:197-9 (1961) PMID:13715350
  SCHWEET RS and ALLEN EH. Purification and properties of tyrosine-activating enzyme of hog pancreas. J Biol Chem 233:1104-8 (1958) PMID:13598741
  Brick P et al. Structure of tyrosyl-tRNA synthetase refined at 2.3 A resolution. Interaction of the enzyme with the tyrosyl adenylate intermediate. J Mol Biol 208:83-98 (1989) PMID:2504923
